LPAR3-S1PR3 complex
Homo sapiens, CORUM

G protein coupled receptors (GPCRs) form homo- and hetero-dimers or -oligomers, which are functionally important. Lysophosphatidic acid (LPA) and sphingosine-1-phosphate (S1P) are bioactive lysophopholipids involved in diverse biological processes. The study examined homo- and hetero-dimerization among three major LPA receptors (LPA(1-3)), three major S1P receptors (S1P(1-3)), as well as OGR1 and GPR4. LPA receptors form homo- and hetero-dimers within the LPA receptor subgroup and hetero-dimers with other receptors (S1P(1-3) and GPR4) (PMID: 17023202).

Functions: sphingosine-1-phosphate receptor signaling pathway; G protein-coupled receptor signaling pathway; lysophosphatidic acid receptor activity
Cell line: HEK293 cells
Purification: beta galactosidase complementation
Reference: PMID 17023202

Subunits (2):
- LPAR3 (lysophosphatidic acid receptor 3): Lysophosphatidic acid receptor 3
- S1PR3 (sphingosine-1-phosphate receptor 3): Sphingosine 1-phosphate receptor 3
